A biosynthetic gene cluster
Organism: Streptomyces curacoi (NCBI taxon 146536)
Biosynthetic class: NRPS, Type I
Locus: LMWJ01000003.1, positions 314041-333483
Annotation: completeness partial, quality questionable.

Genes, in cluster order
AQI70_05450 (KUM80505.1; 555 aa, - strand): 2-isopropylmalate synthase. predicted role: biosynthetic; domains HMGL-like; EC 2.3.3.13
AQI70_05455 (KUM80506.1; 282 aa, - strand): amidinotransferase
AQI70_05460 (KUM80535.1; 157 aa, - strand): oxidase. predicted role: biosynthetic, additional
AQI70_05465 (KUM80507.1; 501 aa, - strand): tryptophan halogenase. predicted role: biosynthetic, additional; domains Trp_halogenase
AQI70_05470 (KUM80508.1; 167 aa, - strand): hypothetical protein
AQI70_05475 (KUM80509.1; 372 aa, - strand): branched chain amino acid aminotransferase. domain order Aminotran_4; EC 2.6.1.42
AQI70_05480 (KUM80510.1; 128 aa, - strand): ketosteroid isomerase
AQI70_05485 (KUM80511.1; 331 aa, - strand): hypothetical protein. predicted role: biosynthetic, additional; domain order TauD
AQI70_05490 (KUM80512.1; 69 aa, - strand): protein mbtH. predicted role: biosynthetic, additional
AQI70_05495 (KUM80513.1; 2627 aa, - strand): hypothetical protein. predicted role: biosynthetic; domain order Condensation_LCL - AMP-binding - PCP - Condensation_LCL - AMP-binding - PCP - Epimerization - TIGR01720
AQI70_05500 (KUM80514.1; 1023 aa, - strand): hypothetical protein. predicted role: biosynthetic; domain order Condensation_DCL - AMP-binding - PCP

References: doi:10.1002/ajoc.201700433

This cluster makes curacomycin (MIBiG BGC0001562).

Compounds
curacomycin: C37H56ClN9O8, 789.3940 Da; SMILES CC[C@H](C)[C@@H]3NC(=O)[C@@H](CC(C)C)NC(=O)[C@@H](C(C)C)NC(=O)[C@H](Cc1c[nH]c2ccc(Cl)cc12)NC(=O)C(C(O)C(N)=O)NC(=O)[C@H](CCCN)NC3=O; bioactivity: antibacterial